Transthyretin cardiac amyloidosis: advances and ambiguities
Transthyretin cardiac amyloidosis: advances and ambiguities. Alexandrina Danilov, et al. Heart Fail Rev. 2025 Aug 29;30(6). PMC12618340, F2

Diagnostic pathway of amyloidosis (ECG = electrocardiogram; MRI = magnetic resonance imaging; SPEP = serum protein electrophoresis; UPEP = urine protein electrophoresis; IFE = immunofixation; FLC = free light chains; PYP = pyrophosphate; SPECT = single photon emission computed tomography; ATTR = amyloid transthyretin; AL = amyloid light chain; IHC = immunohistochemistry)
